EC 1.14.14.103: tabersonine 16-hydroxylase (BRENDA)
Synonyms: CYP71D12, CYP71D351, EC 1.14.13.73, oxygenase, tabersonine 16-mono-, T16H, T16H1, T16H2, tabersonine 16-hydroxylase, tabersonine 16-monooxygenase
KEGG pathways: Biosynthesis of secondary metabolites; Indole alkaloid biosynthesis
MetaCyc pathways: vindoline, vindorosine and vinblastine biosynthesis

Schroder, G.; Unterbusch, E.; Kaltenbach, M.; Schmidt, J.; Strack, D.; De Luca, V.; Schroder, J. Light-induced cytochrome P450-dependent enzyme in indole alkaloid biosynthesis: tabersonine 16-hydroxylase (1999), FEBS Lett., 458, 97-102.
Organisms: Catharanthus roseus
Protein: CYP71D12 (P98183) (line CP3a)
Natural substrates and products: tabersonine + NADPH + H+ + O2 -> 16-hydroxytabersonine + NADP+ + H2O (indole alkaloid synthesis)
Substrates and products: tabersonine + NADPH + H+ + O2 -> 16-hydroxytabersonine + NADP+ + H2O
Cofactors: cytochrome P450 (K)
Molecular weight: 129000 Da (SDS-PAGE)

St-Pierre, B.; De Luca, V. A cytochrome P-450 monooxygenase catalyzes the first step in the conversion of tabersonine to vindoline in Catharanthus roseus (1995), Plant Physiol., 109, 131-139.
Organisms: Catharanthus roseus
Natural substrates and products: tabersonine + NADPH + H+ + O2 -> 16-hydroxytabersonine + NADP+ + H2O (first step in vindoline boxynthesis)
Substrates and products: tabersonine + NADPH + H+ + O2 -> 16-hydroxytabersonine + NADP+ + H2O (NADH is less active as substrate)
Inhibitors (-): clotrimazole (50% inhibition at 0.05 mM); CO (concentration dependent competitive inhibition, 77% inhibition at 90%); cytochrome c (50% inhibition at 0.001 mM); miconazole (50% inhibition at 0.3 mM); tabersonine (inhibition above 0.03 mM); tricliphane (50% inhibition at 0.5 mM)
KM: 0.011 mM for tabersonine; 0.014 mM for NADPH
Localisation: endoplasmic reticulum
Source tissue: bud; leaf; root; seedling
pH optimum: 7.5 (phosphate buffer); 8 (Tris buffer)
Temperature optimum: 30 °C (assay at)

Murata, J.; De Luca, V. localization of tabersonine 16-hydroxylase and 16-OH tabersonine-16-O-methyltransferase to leaf epidermal cells defines them as a major site of precursor biosynthesis in the vindoline pathway in Catharanthus roseus (2005), Plant J., 44, 581-594.
Organisms: Catharanthus roseus
Natural substrates and products: the enzyme is involved in biosynthesis of precursors in the vindoline pathway in Catharanthus roseus leaf epidermal cells, biosynthesis of anticancer dimeric alkaloids vinblastine and vincristine, overview; tabersonine + NADPH + H+ + O2 -> 16-hydroxytabersonine + NADP+ + H2O
Cofactors: cytochrome P450
Source tissue: epidermal cell (predominantly); leaf (quantitative expression analysis in leaves); localization study
Temperature optimum: 37 °C (assay at)
Cloning: T16H expression analysis in leaves, overview, recombinant expression in Escherichia coli
Names used: T16H

Magnotta, M.; Murata, J.; Chen, J.; De Luca, V. Identification of a low vindoline accumulating cultivar of Catharanthus roseus (L.) G. Don by alkaloid and enzymatic profiling (2006), Phytochemistry, 67, 1758-1764.
Organisms: Catharanthus roseus
Protein: 50 different flowering cultivars, one low vindoline accumulating cultivar Little Delicata
Natural substrates and products: alkaloid and enzymatic profiling of the vindoline biosynthetic pathway, overview; tabersonine + NADPH + H+ + O2 -> 16-hydroxytabersonine + NADP+ + H2O (step in monoterpenoid indole alkaloid biosynthesis, biosynthesis of anticancer dimeric alkaloids vinblastine and vincristine, overview)
Substrates and products: tabersonine + NADPH + H+ + O2 -> 16-hydroxytabersonine + NADP+ + H2O
Cofactors: cytochrome P450
Source tissue: leaf (young); seedling
pH optimum: 8 (assay at)
Temperature optimum: 37 °C (assay at)

Guirimand, G.; Guihur, A.; Poutrain, P.; Hericourt, F.; Mahroug, S.; St-Pierre, B.; Burlat, V.; Courdavault, V. Spatial organization of the vindoline biosynthetic pathway in Catharanthus roseus (2010), J. Plant Physiol., 168, 549-557.
Organisms: Catharanthus roseus
Protein: CYP71D12 (C0KYN4)
Natural substrates and products: tabersonine + NADPH + H+ + O2 -> 16-hydroxytabersonine + NADP+ + H2O
Cofactors: cytochrome P450
Function: metabolism (the enzyme catalyzes the first step in the biosynthesis of vindoline, which constitutes the main terpenoid indole alkaloid accumulated in leaves of Catharanthus roseus, spatial organization of the vindoline biosynthetic pathway, overview. Absence of metabolic channeling in the vindoline biosynthetic pathway. Importance of inter- and intracellular translocations of intermediates during the vindoline biosynthesis and potential regulatory role, overview)
Localisation: endoplasmic reticulum; endoplasmic reticulum membrane (T16H is anchored to the endoplasmic reticulum as a monomer via a putative 18-residue N-terminal helix); vindoline biosynthesis pathway enzyme subcellular localization study, overview
Source tissue: leaf
Subunits: monomer
Cloning: DNA and amino acid sequence determination and analysis
Names used: CYP71D12; T16H; tabersonine 16-monooxygenase

Besseau, S.; Kellner, F.; Lanoue, A.; Thamm, A.M.; Salim, V.; Schneider, B.; Geu-Flores, F.; Hoefer, R.; Guirimand, G.; Guihur, A.; Oudin, A.; Glevarec, G.; Foureau, E.; Papon, N.; Clastre, M.; Giglioli-Guivarch, N.; St-Pierre, B.; Werck-Reichhart, D.; Burlat, V.; De Luca, V.; OConnor, S.E.; Cou, C.o.u.r. A pair of tabersonine 16-hydroxylases initiates the synthesis of vindoline in an organ-dependent manner in Catharanthus roseus (2013), Plant Physiol., 163, 1792-1803.
Organisms: Catharanthus roseus
Protein: CYP71D12 (C0KYN4) (CYP71D12; cultivar Pacifica Pink)
Natural substrates and products: 2,3-dihydro-3-hydroxytabersonine + [reduced NADPH-hemoprotein reductase] + O2 -> 2,3-dihydro-3,16-dihydroxytabersonine + [oxidized NADPH-hemoprotein reductase] + H2O (low activity); 2,3-dihydrotabersonine + [reduced NADPH-hemoprotein reductase] + O2 -> 2,3-dihydro-16-hydroxytabersonine + [oxidized NADPH-hemoprotein reductase] + H2O (low activity); no activity with naringenin, tryptamine, secologanin, strictosidine, ajmalicine, vindoline, and catharanthine; tabersonine + NADPH + H+ + O2 -> 16-hydroxytabersonine + NADP+ + H2O (highest activity)
KM: 0.00007 mM for tabersonine (isoform T16H2, at pH 8.0 and 30°C); 0.00035 mM for tabersonine (isoform T16H1, at pH 8.0 and 30°C)
Function: metabolism (CYP71D12 (isoform T16H2) plays a role in the biosynthesis of vindoline in flowers); metabolism (CYP71D351 (isoform T16H2) has a major role in the biosynthesis of vindoline in leaves)
Localisation: endoplasmic reticulum (CYP71D351 (isoform T16H2))
Source tissue: flower (isoform T16H1, CYP71D351); leaf epidermis (highest expression of isoform T16H2, CYP71D12 in young leaves); CYP71D12 transcripts are barely detectable or undetectable in roots, internodes, young and mature leaves, and flower buds; CYP71D351 transcripts are barely detectable or undetectable in roots, internodes, young and mature leaves, and flower buds
Cloning: expressed in Saccharomyces cerevisiae WAT11 cells
Names used: CYP71D12 (isoform T16H2); CYP71D351 (isoform T16H1); T16H1 (isoform); T16H2 (isoform)

Liu, J.; Zhu, J.; Tang, L.; Wen, W.; Lv, S.; Yu, R. Enhancement of vindoline and vinblastine production in suspension-cultured cells of Catharanthus roseus by artemisinic acid elicitation (2014), World J. Microbiol. Biotechnol., 30, 175-180 .
Organisms: Catharanthus roseus
Function: metabolism (the enzyme is involved in biosynthesis of terpenoid indole alkaloids)
Expression: up-regulated (artemisinic acid is able to upregulate the transcriptions of tabersonine 16-hydroxylase)
Source tissue: cell suspension culture (from leaf); leaf (suspension-cultured cell from leaf)
Application: synthesis (artemisinic acid can be used as a promising elicitor, especially for the production of therapeutically important indole alkaloids)
Names used: T16H; tabersonine 16-hydroxylase